Organism: Arabidopsis thaliana
Source: AGRIS AtRegNet

Activated targets (1):
- GolS1 (AT2G47180), galactinol synthase 1: direct, Panikulangara et al. 2004

Regulon: HSFC1 regulon
Regulator gene: AT3G24520, heat shock transcription factor C1
